EC 1.13.11.52: indoleamine 2,3-dioxygenase (BRENDA) (part 18 of 19)
Reaction: D-tryptophan + O2 = N-formyl-D-kynurenine

Protein in Pseudomonas fluorescens: studied in [Ishimura 1970, Watanabe 1980]
Substrates and products in Pseudomonas fluorescens: L-Trp + O2 -> L-formylkynurenine (absolutely specific for L-Trp) [Ishimura 1970]; L-tryptophan + O2 -> N-formyl-L-kynurenine [Watanabe 1980]
Cofactors in Pseudomonas fluorescens: heme (contains protohematin IX as a prosthetic group) [Ishimura 1970]
Metals and ions in Pseudomonas fluorescens: copper (contains copper in significant quantity) [Ishimura 1970]
Activators (+) in Pseudomonas fluorescens: alpha-methyl-DL-tryptophan (can activate the enzyme when lower concentrations of L-Trp are used) [Ishimura 1970]; ascorbic acid (the ferric enzyme is incapable of catalyzing the reaction but is reduced to an active ferrous form by the addition of ascorbic acid and L-Trp in presence of O2) [Ishimura 1970]; Cys (can reduce the inactive ferric form of the enzyme to the active ferrous form) [Ishimura 1970]; DTT (can reduce the inactive ferric form of the enzyme to the active ferrous form) [Ishimura 1970]; ethylhydroperoxide (can reduce the inactive ferric form of the enzyme to the active ferrous form) [Ishimura 1970]; GSH (can reduce the inactive ferric form of the enzyme to the active ferrous form) [Ishimura 1970]; H2O2 (can reduce the inactive ferric form of the enzyme to the active ferrous form) [Ishimura 1970]; methylhydroperoxide (can reduce the inactive ferric form of the enzyme to the active ferrous form) [Ishimura 1970]
Inhibitors (-) in Pseudomonas fluorescens: ferricyanide [Ishimura 1970]; hydroxylamine [Ishimura 1970]
KM in Pseudomonas fluorescens: 0.06 mM for O2 [Ishimura 1970]; 0.3 mM for L-Trp [Ishimura 1970]
Specific activity in Pseudomonas fluorescens: 5.3 µmol/min/mg [Ishimura 1970]
pH optimum in Pseudomonas fluorescens: 7.2 [Ishimura 1970]
pH stability in Pseudomonas fluorescens: 6.5 (most stable at) [Ishimura 1970]
Storage in Pseudomonas fluorescens: 0°C, under anaerobic conditions in presence of tryptophan, stable for several days [Ishimura 1970]

Protein in Anopheles gambiae: studied in [Paglino 2008]
Natural substrates and products in Anopheles gambiae: L-tryptophan + O2 -> N-formyl-L-kynurenine (tryptophan 2,3-dioxygenase is the only enzyme able to initiate L-tryptophan degradation through the kynurenine pathway) [Paglino 2008]
Substrates and products in Anopheles gambiae: L-tryptophan + O2 -> N-formyl-L-kynurenine [Paglino 2008]
Cofactors in Anopheles gambiae: heme (Ag-HisTDO is purified in its heme-ferric form. The prosthetic group can be fully converted into the heme-ferrous form by treatment with sodium dithionite) [Paglino 2008]
Inhibitors (-) in Anopheles gambiae: 3-hydroxykynurenine (0.1 mM, 89.8% inhibition) [Paglino 2008]; 5-hydroxyindole acetic acid (1 mM, 61.5% inhibition) [Paglino 2008]; 5-hydroxytryptamine (1 mM, 82.3% inhibition) [Paglino 2008]; 5-hydroxytryptophan (1 mM, 78.6% inhibition) [Paglino 2008]; Kynurenic acid (0.1 mM, 57.2% inhibition. 1 mM, 99.4% inhibition) [Paglino 2008]; L-kynurenine (0.1 mM, 17.7% inhibition. 1 mM, 93.6% inhibition) [Paglino 2008]; NADH (0.1 mM, 51.3% inhibition) [Paglino 2008]; xanthurenic acid (0.1 mM, 50.6% inhibition. 1 mM, 96.2% inhibition) [Paglino 2008]
KM in Anopheles gambiae: 0.6 mM for L-tryptophan [Paglino 2008]
kcat in Anopheles gambiae: 2.03 s-1 for L-tryptophan [Paglino 2008]
Specific activity in Anopheles gambiae: 1.43 µmol/min/mg [Paglino 2008]
Subunits in Anopheles gambiae: x * 47900, SDS-PAGE [Paglino 2008]
Molecular weight in Anopheles gambiae: 47900 Da (x * 47900, SDS-PAGE) [Paglino 2008]
pH optimum in Anopheles gambiae: 8 [Paglino 2008]
pH range in Anopheles gambiae: 6.5-9 (pH 6.5: about 50% of maximal activity, pH 9.0: about 70% of maximal activity) [Paglino 2008]
Cloning in Anopheles gambiae: expression of Ag-HisTDO in Escherichia coli [Paglino 2008]
Names used in Anopheles gambiae: TDO [Paglino 2008]

Protein in Streptomyces parvulus: studied in [Hitchcock 1988]
Substrates and products in Streptomyces parvulus: D-Trp + O2 -> N-formyl-D-kynurenine (0.7% of the activity with L-Trp) [Hitchcock 1988]; DL-5-fluoro-methyltryptophan + O2 -> ? (30.6% of the activity with L-Trp) [Hitchcock 1988]; DL-5-methyltryptophan + O2 -> ? (15.1% of the activity with L-Trp) [Hitchcock 1988]; DL-alpha-methyltryptophan + O2 -> alpha-methyl-N-formyl-DL-kynurenine (9.0% of the activity with L-Trp) [Hitchcock 1988]; L-Trp + O2 -> L-formylkynurenine [Hitchcock 1988]
Cofactors in Streptomyces parvulus: heme (the prosthetic group is tightly bound to the enzyme) [Hitchcock 1988]
Inhibitors (-) in Streptomyces parvulus: 3-hydroxyanthranilic acid [Hitchcock 1988]; actinomycin D [Hitchcock 1988]; Cinnabarinic acid [Hitchcock 1988]; CN- (5 mM, 98% inhibition) [Hitchcock 1988]; D-Trp [Hitchcock 1988]; DL-5-fluorotryptophan [Hitchcock 1988]; DL-5-Methyltryptophan [Hitchcock 1988]; DL-alpha-methyltryptophan [Hitchcock 1988]; N3- (5 mM, 5% inhibition) [Hitchcock 1988]
KM in Streptomyces parvulus: 0.3 mM for L-Trp [Hitchcock 1988]
pH optimum in Streptomyces parvulus: 8 [Hitchcock 1988]
pH range in Streptomyces parvulus: 6-9 (pH 6.0: about 45% of maximal activity, pH 9.0: about 40% of maximal activity) [Hitchcock 1988]

Protein in Priestia megaterium: strain ATCC 19213 [Bouknight 1975]
Natural substrates and products in Priestia megaterium: L-tryptophan + O2 -> N-formyl-L-kynurenine (the enzyme is involved in the catabolic pathway of L-tryptophan degradation, overview) [Bouknight 1975]
Substrates and products in Priestia megaterium: L-tryptophan + O2 -> N-formyl-L-kynurenine (D-tryptophan is no substrate) [Bouknight 1975]
Metals and ions in Priestia megaterium: Fe2+ (the enzyme has a functional heme group) [Bouknight 1975]
Activators (+) in Priestia megaterium: kynurenine induces both tryptophan oxygenase and kynureninase of the catabolic pathway of L-tryptophan degradation [Bouknight 1975]
Inhibitors (-) in Priestia megaterium: hydroxylamine [Bouknight 1975]; catabolite repression of the pathway by glucose and glutamate, arginine does not cause repression, no inhibition by D-tryptophan [Bouknight 1975]; potassium cyanide [Bouknight 1975]; Sodium azide [Bouknight 1975]
Specific activity in Priestia megaterium: poor activity in cells grown on arginine and on glucose, also in presence of L-tryptophan [Bouknight 1975]; 12.5 µmol/min/mg (cells grown on L-alanine) [Bouknight 1975]; 15.6 µmol/min/mg (cells grown on L-asparagine) [Bouknight 1975]; 22.7 µmol/min/mg (cells grown on L-tryptophan) [Bouknight 1975]; 23.5 µmol/min/mg (cells grown on L-arginine) [Bouknight 1975]
Source tissue in Priestia megaterium: culture condition:L-tryptophan-grown cell (cells grown in a medium containing L-tryptophan as the sole carbon, nitrogen, and energy source) [Bouknight 1975]
pH optimum in Priestia megaterium: 7 (assay at) [Bouknight 1975]
Temperature optimum in Priestia megaterium: 25 °C (assay at) [Bouknight 1975]
Names used in Priestia megaterium: tryptophan oxygenase [Bouknight 1975]

Protein in Danio rerio: studied in [Yuasa 2009]; B0V1K8 [Yuasa 2015]
Natural substrates and products in Danio rerio: L-tryptophan + O2 -> N-formyl-L-kynurenine [Yuasa 2015]
Substrates and products in Danio rerio: L-tryptophan + O2 -> N-formylkynurenine [Yuasa 2009]
Cofactors in Danio rerio: heme [Yuasa 2015]
KM in Danio rerio: 28.2 mM for L-tryptophan [Yuasa 2009]; 33.9 mM for L-tryptophan (pH 7.5, 37°C) [Yuasa 2015]
kcat in Danio rerio: 2.6 s-1 for L-tryptophan [Yuasa 2009]
Function in Danio rerio: evolution (indoleamine 2,3-dioxygenase (IDO) and tryptophan 2,3-dioxygenase (TDO, EC 1.13.11.11) enzymes have independently evolved to catalyze the first step in the catabolism of tryptophan (L-Trp) through the kynurenine pathway. Enzyme TDO is found in almost all metazoan and many bacterial species, but not in fungi, distribution of IDO/TDO genes among invertebrates, overview. Some lineages have independently generated multiple IDO paralogues through gene duplications. Only mammalian IDO1s and fungal typical IDOs have high affinity and catalytic efficiency for L-Trp catabolism, comparable to TDOs. Invertebrate IDO enzymes have low affinity and catalytic efficiency for L-Trp catabolism. Phylogenetic analysis. the phylogenetic distribution of low catalytic-efficiency IDOs indicates the ancestral IDO also had low affinity and catalytic efficiency for L-Trp catabolism. IDOs with high catalytic-efficiency for L-Trp catabolism may have evolved in certain lineages to fulfill particular biological roles. The low catalytic efficiency IDOs have been well conserved in a number of lineages throughout their evolution, although it is not clear that the enzymes contribute significantly to L-Trp catabolism in these species) [Yuasa 2015]
pH optimum in Danio rerio: 7.5 (assay at) [Yuasa 2015]
Temperature optimum in Danio rerio: 37 °C (assay at) [Yuasa 2015]
Cloning in Danio rerio: GST-fusioned protein, expressed in Escherichia coli, expressed in HEK-293T cell [Yuasa 2009]; gene IDO1, DNA and amino acid sequence determination and analysis, sequence and genetic structure comparisons, and phylogenetic analysis, recombinant expression of His6-tagged enzyme in Escherichia coli strain KRX. No complementation of the enzyme-deficient Saccharomyces cerevisiae [Yuasa 2015]
Names used in Danio rerio: indoleamine 2,3-dioxygenase-2 [Yuasa 2009]; proto-indoleamine 2,3-dioxygenase [Yuasa 2009]; IDO [Yuasa 2015]; IDO1 [Yuasa 2015]

Protein in Xenopus laevis: studied in [Yuasa 2009]; ido2.L (A2BD60) [Yuasa 2015]
Natural substrates and products in Xenopus laevis: L-tryptophan + O2 -> N-formyl-L-kynurenine [Yuasa 2015]
Substrates and products in Xenopus laevis: L-tryptophan + O2 -> N-formylkynurenine [Yuasa 2009]
Cofactors in Xenopus laevis: heme [Yuasa 2015]
KM in Xenopus laevis: 11.7 mM for L-tryptophan [Yuasa 2009]; 7.4 mM for L-tryptophan (pH 7.5, 37°C) [Yuasa 2015]
kcat in Xenopus laevis: 2.2 s-1 for L-tryptophan [Yuasa 2009]
Function in Xenopus laevis: evolution (indoleamine 2,3-dioxygenase (IDO) and tryptophan 2,3-dioxygenase (TDO, EC 1.13.11.11) enzymes have independently evolved to catalyze the first step in the catabolism of tryptophan (L-Trp) through the kynurenine pathway. Enzyme TDO is found in almost all metazoan and many bacterial species, but not in fungi, distribution of IDO/TDO genes among invertebrates, overview. Some lineages have independently generated multiple IDO paralogues through gene duplications. Only mammalian IDO1s and fungal typical IDOs have high affinity and catalytic efficiency for L-Trp catabolism, comparable to TDOs. Invertebrate IDO enzymes have low affinity and catalytic efficiency for L-Trp catabolism. Phylogenetic analysis. the phylogenetic distribution of low catalytic-efficiency IDOs indicates the ancestral IDO also had low affinity and catalytic efficiency for L-Trp catabolism. IDOs with high catalytic-efficiency for L-Trp catabolism may have evolved in certain lineages to fulfill particular biological roles. The low catalytic efficiency IDOs have been well conserved in a number of lineages throughout their evolution, although it is not clear that the enzymes contribute significantly to L-Trp catabolism in these species) [Yuasa 2015]
Variants in Xenopus laevis: H339A (used as negative control) [Yuasa 2009]
pH optimum in Xenopus laevis: 7.5 (assay at) [Yuasa 2015]
Temperature optimum in Xenopus laevis: 37 °C (assay at) [Yuasa 2015]
Cloning in Xenopus laevis: GST-fusioned protein, expressed in Escherichia coli, expressed in HEK-293T cell [Yuasa 2009]; gene iso1, DNA and amino acid sequence determination and analysis, sequence and genetic structure comparisons, and phylogenetic analysis, recombinant expression of His6-tagged enzyme in Escherichia coli strain KRX. No complementation of the enzyme-deficient Saccharomyces cerevisiae [Yuasa 2015]
Names used in Xenopus laevis: indoleamine 2,3-dioxygenase-2 [Yuasa 2009]; proto-indoleamine 2,3-dioxygenase [Yuasa 2009]; IDO1 [Yuasa 2015]

Protein in Ctenopharyngodon idella: A0A4D5XKZ6 [Cui 2019]
Natural substrates and products in Ctenopharyngodon idella: L-tryptophan + O2 -> N-formyl-L-kynurenine [Cui 2019]
Activators (+) in Ctenopharyngodon idella: delta-aminolevulinic acid [Cui 2019]
Inhibitors (-) in Ctenopharyngodon idella: levo-1-methyl tryptophan [Cui 2019]
Function in Ctenopharyngodon idella: physiological function (the enzyme plays multiple roles in the immunity of fish) [Cui 2019]
Expression in Ctenopharyngodon idella: up-regulated (recombinant transforming growth factor-beta1 of grass carp could up-regulate the expression of indoleamine 2,3-dioxygenase) [Cui 2019]; up-regulated (the enzyme is constitutively expressed in various tissues, and its expression can be significantly up-regulated by LPS and poly(I:C) in peripheral blood leukocytes) [Cui 2019]
Source tissue in Ctenopharyngodon idella: intestine [Cui 2019]; liver (highest expression in liver and trunk kidney) [Cui 2019]; muscle [Cui 2019]; ovary [Cui 2019]; spleen [Cui 2019]; trunk kidney (highest expression in liver and trunk kidney) [Cui 2019]
Molecular weight in Ctenopharyngodon idella: 49000 Da (calculated from sequence) [Cui 2019]
pI in Ctenopharyngodon idella: 6.2 (calculated from sequence) [Cui 2019]
Cloning in Ctenopharyngodon idella: expression in Escherichia coli [Cui 2019]
Names used in Ctenopharyngodon idella: IDO [Cui 2019]

Protein in Micromonospora sp.: recombinantly expressed in Escherichia coli as a N-terminally His6-tagged protein [Sheoran 2008]
Natural substrates and products in Micromonospora sp.: L-tryptophan + O2 => N-formyl-L-kynurenine (first step during biosynthesis of 3-hydroxyquinaldic acid) [Sheoran 2008]
Substrates and products in Micromonospora sp.: D-tryptophan + O2 => N-formyl-D-kynurenine [Sheoran 2008]; indole + O2 -> ? [Sheoran 2008]; L-tryptophan + O2 => N-formyl-L-kynurenine [Sheoran 2008]; TioF is completely inactive towards tryptamine, 5-hydroxy-L-Trp, and indole propionic acid [Sheoran 2008]; serotonin + O2 -> ? [Sheoran 2008]
KM in Micromonospora sp.: 0.44 mM for D-tryptophan [Sheoran 2008]; 0.65 mM for L-tryptophan [Sheoran 2008]; 2.56 mM for serotonin [Sheoran 2008]; 30.27 mM for indole [Sheoran 2008]
kcat in Micromonospora sp.: 0.0068 s-1 for D-tryptophan [Sheoran 2008]; 0.028 s-1 for serotonin [Sheoran 2008]; 0.045 s-1 for L-tryptophan [Sheoran 2008]; 0.248 s-1 for indole [Sheoran 2008]
Names used in Micromonospora sp.: TioF [Sheoran 2008]

Protein in Protophormia terraenovae: studied in [Schartau 1976]
Substrates and products in Protophormia terraenovae: L-Trp + O2 -> L-formylkynurenine (absolutely specific for L-Trp) [Schartau 1976]
Inhibitors (-) in Protophormia terraenovae: 3-hydroxykynurenine (0.1 mM, weak inhibition amounting to about 30%) [Schartau 1976]; CN- (9.6 mM, 50% inhibition) [Schartau 1976]; Cu2+ (0.005 mM, 50% inhibition) [Schartau 1976]; L-Trp (above 8 mM) [Schartau 1976]
Localisation in Protophormia terraenovae: cytosol (enzyme is confined to cytosol) [Schartau 1976]
Source tissue in Protophormia terraenovae: adult [Schartau 1976]; larva [Schartau 1976]
Molecular weight in Protophormia terraenovae: 120000 Da (gel filtration) [Schartau 1976]
pH optimum in Protophormia terraenovae: 8.2 [Schartau 1976]
pH range in Protophormia terraenovae: 7-9.5 (pH 7.0: about 40% of maximal activity, pH 9.5: about 50% of maximal activity) [Schartau 1976]
Stability in Protophormia terraenovae: unstable in purified state, if the substrate is omitted during the last step, the activity is lost entirely [Schartau 1976]

Protein in Azumapecten farreri: studied in [Hu 2006]
Localisation in Azumapecten farreri: cytoplasm [Hu 2006]
Source tissue in Azumapecten farreri: adductor [Hu 2006]; digestive gland [Hu 2006]; gill [Hu 2006]; kidney [Hu 2006]; mantle [Hu 2006]; testis [Hu 2006]
Subunits in Azumapecten farreri: x * 44800, calculated from sequence [Hu 2006]
Molecular weight in Azumapecten farreri: 44800 Da (x * 44800, calculated from sequence) [Hu 2006]
pI in Azumapecten farreri: 6.4 (calculated from sequence) [Hu 2006]
Names used in Azumapecten farreri: TDO [Hu 2006]

Protein in Monodelphis domestica: IDO (B3Y9H8), IDO2 (B3Y9H9) (IDO (B3Y9H8): XM_001381865: predicted coding sequences from genomic sequences; IDO2 (B3Y9H9): also another splice-variant detected, XM_001381868: predicted coding sequences from genomic sequences) [Yuasa 2009]
Substrates and products in Monodelphis domestica: L-tryptophan + O2 -> N-formylkynurenine [Yuasa 2009]
KM in Monodelphis domestica: 0.0063 mM for L-tryptophan [Yuasa 2009]; 60.7 mM for L-tryptophan [Yuasa 2009]
kcat in Monodelphis domestica: 0.9 s-1 for L-tryptophan [Yuasa 2009]; 19 s-1 for L-tryptophan [Yuasa 2009]
Source tissue in Monodelphis domestica: liver [Yuasa 2009]
Cloning in Monodelphis domestica: hexahistidyl tagged, expressed in Escherichia coli, expressed in HEK-293T cell [Yuasa 2009]
Names used in Monodelphis domestica: indoleamine 2,3-dioxygenase [Yuasa 2009]; indoleamine 2,3-dioxygenase-2 [Yuasa 2009]; proto-indoleamine 2,3-dioxygenase [Yuasa 2009]

Protein in Ornithorhynchus anatinus: IDO (B3Y9H6), IDO2 (B3Y9H7) (IDO (B3Y9H6): XM_001516468, XM_001521552: predicted coding sequences from genomic sequences; IDO2 (B3Y9H7): XM_001516116: predicted coding sequences from genomic sequences) [Yuasa 2009]
Substrates and products in Ornithorhynchus anatinus: L-tryptophan + O2 -> N-formylkynurenine [Yuasa 2009]
KM in Ornithorhynchus anatinus: 0.0537 mM for L-tryptophan [Yuasa 2009]; 62.4 mM for L-tryptophan [Yuasa 2009]
kcat in Ornithorhynchus anatinus: 2.9 s-1 for L-tryptophan [Yuasa 2009]; 4.3 s-1 for L-tryptophan [Yuasa 2009]
Source tissue in Ornithorhynchus anatinus: liver [Yuasa 2009]
Cloning in Ornithorhynchus anatinus: hexahistidyl tagged, expressed in Escherichia coli, expressed in HEK-293T cell [Yuasa 2009]
Names used in Ornithorhynchus anatinus: indoleamine 2,3-dioxygenase [Yuasa 2009]; indoleamine 2,3-dioxygenase-2 [Yuasa 2009]; proto-indoleamine 2,3-dioxygenase [Yuasa 2009]

Protein in Branchiostoma floridae: C3Y9Y8 [Yuasa 2015]
Natural substrates and products in Branchiostoma floridae: L-tryptophan + O2 -> N-formyl-L-kynurenine [Yuasa 2015]
Cofactors in Branchiostoma floridae: heme [Yuasa 2015]
KM in Branchiostoma floridae: 55.4 mM for L-tryptophan (pH 7.5, 37°C) [Yuasa 2015]
Function in Branchiostoma floridae: evolution (indoleamine 2,3-dioxygenase (IDO) and tryptophan 2,3-dioxygenase (TDO, EC 1.13.11.11) enzymes have independently evolved to catalyze the first step in the catabolism of tryptophan (L-Trp) through the kynurenine pathway. Enzyme TDO is found in almost all metazoan and many bacterial species, but not in fungi, distribution of IDO/TDO genes among invertebrates, overview. Some lineages have independently generated multiple IDO paralogues through gene duplications. Only mammalian IDO1s and fungal typical IDOs have high affinity and catalytic efficiency for L-Trp catabolism, comparable to TDOs. Invertebrate IDO enzymes have low affinity and catalytic efficiency for L-Trp catabolism. Phylogenetic analysis. the phylogenetic distribution of low catalytic-efficiency IDOs indicates the ancestral IDO also had low affinity and catalytic efficiency for L-Trp catabolism. IDOs with high catalytic-efficiency for L-Trp catabolism may have evolved in certain lineages to fulfill particular biological roles. The low catalytic efficiency IDOs have been well conserved in a number of lineages throughout their evolution, although it is not clear that the enzymes contribute significantly to L-Trp catabolism in these species) [Yuasa 2015]
pH optimum in Branchiostoma floridae: 7.5 (assay at) [Yuasa 2015]
Temperature optimum in Branchiostoma floridae: 37 °C (assay at) [Yuasa 2015]
Cloning in Branchiostoma floridae: gene BRAFLDRAFT_126354, DNA and amino acid sequence determination and analysis, sequence and genetic structure comparisons, and phylogenetic analysis, recombinant expression of His6-tagged enzyme in Escherichia coli strain KRX. Slight complementation of the enzyme-deficient Saccharomyces cerevisiae [Yuasa 2015]
Names used in Branchiostoma floridae: BRAFLDRAFT_126354 [Yuasa 2015]; IDO [Yuasa 2015]

Protein in Haliotis diversicolor: MIP-I (Q6F3I3) (MIP-I; no activity by IDO-like Mb) [Yuasa 2015]
Natural substrates and products in Haliotis diversicolor: L-tryptophan + O2 -> N-formyl-L-kynurenine [Yuasa 2015]
Cofactors in Haliotis diversicolor: heme [Yuasa 2015]
KM in Haliotis diversicolor: 29.9 mM for L-tryptophan (pH 7.0, 37°C) [Yuasa 2015]
Specific activity in Haliotis diversicolor: low IDO activity of MIP protein, no activity by IDO-like Mb protein [Yuasa 2015]
Function in Haliotis diversicolor: evolution (indoleamine 2,3-dioxygenase (IDO) and tryptophan 2,3-dioxygenase (TDO, EC 1.13.11.11) enzymes have independently evolved to catalyze the first step in the catabolism of tryptophan (L-Trp) through the kynurenine pathway. Enzyme TDO is found in almost all metazoan and many bacterial species, but not in fungi, distribution of IDO/TDO genes among invertebrates, overview. Some lineages have independently generated multiple IDO paralogues through gene duplications. Only mammalian IDO1s and fungal typical IDOs have high affinity and catalytic efficiency for L-Trp catabolism, comparable to TDOs. Invertebrate IDO enzymes have low affinity and catalytic efficiency for L-Trp catabolism. Phylogenetic analysis. the phylogenetic distribution of low catalytic-efficiency IDOs indicates the ancestral IDO also had low affinity and catalytic efficiency for L-Trp catabolism. IDOs with high catalytic-efficiency for L-Trp catabolism may have evolved in certain lineages to fulfill particular biological roles. The low catalytic efficiency IDOs have been well conserved in a number of lineages throughout their evolution, although it is not clear that the enzymes contribute significantly to L-Trp catabolism in these species) [Yuasa 2015]
pH optimum in Haliotis diversicolor: 7 (assay at) [Yuasa 2015]
Temperature optimum in Haliotis diversicolor: 37 °C (assay at) [Yuasa 2015]
Cloning in Haliotis diversicolor: DNA and amino acid sequence determination and analysis, sequence and genetic structure comparisons, and phylogenetic analysis, recombinant expression of His6-tagged enzyme in Escherichia coli strain KRX. Complementation of the enzyme-deficient Saccharomyces cerevisiae [Yuasa 2015]
Names used in Haliotis diversicolor: IDO [Yuasa 2015]

Protein in Monosiga brevicollis: MONBRDRAFT_31854 (A9UVU0) [Yuasa 2015]
Natural substrates and products in Monosiga brevicollis: L-tryptophan + O2 -> N-formyl-L-kynurenine [Yuasa 2015]
Cofactors in Monosiga brevicollis: heme [Yuasa 2015]
KM in Monosiga brevicollis: 42.7 mM for L-tryptophan (pH 7.0, 37°C) [Yuasa 2015]
Function in Monosiga brevicollis: evolution (indoleamine 2,3-dioxygenase (IDO) and tryptophan 2,3-dioxygenase (TDO, EC 1.13.11.11) enzymes have independently evolved to catalyze the first step in the catabolism of tryptophan (L-Trp) through the kynurenine pathway. Enzyme TDO is found in almost all metazoan and many bacterial species, but not in fungi, distribution of IDO/TDO genes among invertebrates, overview. Some lineages have independently generated multiple IDO paralogues through gene duplications. Only mammalian IDO1s and fungal typical IDOs have high affinity and catalytic efficiency for L-Trp catabolism, comparable to TDOs. Invertebrate IDO enzymes have low affinity and catalytic efficiency for L-Trp catabolism. Phylogenetic analysis. the phylogenetic distribution of low catalytic-efficiency IDOs indicates the ancestral IDO also had low affinity and catalytic efficiency for L-Trp catabolism. IDOs with high catalytic-efficiency for L-Trp catabolism may have evolved in certain lineages to fulfill particular biological roles. The low catalytic efficiency IDOs have been well conserved in a number of lineages throughout their evolution, although it is not clear that the enzymes contribute significantly to L-Trp catabolism in these species) [Yuasa 2015]
pH optimum in Monosiga brevicollis: 7 (assay at) [Yuasa 2015]
Temperature optimum in Monosiga brevicollis: 37 °C (assay at) [Yuasa 2015]
Cloning in Monosiga brevicollis: gene 31854, DNA and amino acid sequence determination and analysis, sequence and genetic structure comparisons, and phylogenetic analysis, recombinant expression of His6-tagged enzyme in Escherichia coli strain KRX. Slight complementation of the enzyme-deficient Saccharomyces cerevisiae [Yuasa 2015]
Names used in Monosiga brevicollis: 31854 [Yuasa 2015]; IDO [Yuasa 2015]

Protein in Nematostella vectensis: NEMVEDRAFT_v1g244579 (A7SDW8) [Yuasa 2015]
Natural substrates and products in Nematostella vectensis: L-tryptophan + O2 -> N-formyl-L-kynurenine [Yuasa 2015]
Cofactors in Nematostella vectensis: heme [Yuasa 2015]
KM in Nematostella vectensis: 3.2 mM for L-tryptophan (pH 7.5, 37°C) [Yuasa 2015]
Function in Nematostella vectensis: evolution (indoleamine 2,3-dioxygenase (IDO) and tryptophan 2,3-dioxygenase (TDO, EC 1.13.11.11) enzymes have independently evolved to catalyze the first step in the catabolism of tryptophan (L-Trp) through the kynurenine pathway. Enzyme TDO is found in almost all metazoan and many bacterial species, but not in fungi, distribution of IDO/TDO genes among invertebrates, overview. Some lineages have independently generated multiple IDO paralogues through gene duplications. Only mammalian IDO1s and fungal typical IDOs have high affinity and catalytic efficiency for L-Trp catabolism, comparable to TDOs. Invertebrate IDO enzymes have low affinity and catalytic efficiency for L-Trp catabolism. Phylogenetic analysis. the phylogenetic distribution of low catalytic-efficiency IDOs indicates the ancestral IDO also had low affinity and catalytic efficiency for L-Trp catabolism. IDOs with high catalytic-efficiency for L-Trp catabolism may have evolved in certain lineages to fulfill particular biological roles. The low catalytic efficiency IDOs have been well conserved in a number of lineages throughout their evolution, although it is not clear that the enzymes contribute significantly to L-Trp catabolism in these species) [Yuasa 2015]
pH optimum in Nematostella vectensis: 7.5 (assay at) [Yuasa 2015]
Temperature optimum in Nematostella vectensis: 37 °C (assay at) [Yuasa 2015]
Cloning in Nematostella vectensis: gene v1g244579, DNA and amino acid sequence determination and analysis, sequence and genetic structure comparisons, and phylogenetic analysis, recombinant expression of His6-tagged enzyme in Escherichia coli strain KRX. No complementation of the enzyme-deficient Saccharomyces cerevisiae [Yuasa 2015]
Names used in Nematostella vectensis: IDO [Yuasa 2015]; v1g244579 [Yuasa 2015]

Protein in Bos taurus: studied in [Badawy 1979, Watanabe 1980, Spekker 2009]
Substrates and products in Bos taurus: L-Trp + O2 -> L-formylkynurenine [Badawy 1979]; L-tryptophan + O2 -> N-formyl-L-kynurenine [Watanabe 1980]
Cofactors in Bos taurus: heme (enzyme contains heme) [Badawy 1979]
Inhibitors (-) in Bos taurus: 1-L-methyltryptophan [Spekker 2009]
Source tissue in Bos taurus: liver [Watanabe 1980]; EBTr (NBL-4) cell [Spekker 2009]; endothelial cell (BAOEC cell) [Spekker 2009]
Names used in Bos taurus: indoleamine 2,3-dioxygenase [Spekker 2009]

Protein in Strongylocentrotus purpuratus: studied in [Yuasa 2015]
Natural substrates and products in Strongylocentrotus purpuratus: L-tryptophan + O2 -> N-formyl-L-kynurenine [Yuasa 2015]
Cofactors in Strongylocentrotus purpuratus: heme [Yuasa 2015]
Function in Strongylocentrotus purpuratus: evolution (indoleamine 2,3-dioxygenase (IDO) and tryptophan 2,3-dioxygenase (TDO, EC 1.13.11.11) enzymes have independently evolved to catalyze the first step in the catabolism of tryptophan (L-Trp) through the kynurenine pathway. Enzyme TDO is found in almost all metazoan and many bacterial species, but not in fungi, distribution of IDO/TDO genes among invertebrates, overview. Some lineages have independently generated multiple IDO paralogues through gene duplications. Only mammalian IDO1s and fungal typical IDOs have high affinity and catalytic efficiency for L-Trp catabolism, comparable to TDOs. Invertebrate IDO enzymes have low affinity and catalytic efficiency for L-Trp catabolism. Phylogenetic analysis. the phylogenetic distribution of low catalytic-efficiency IDOs indicates the ancestral IDO also had low affinity and catalytic efficiency for L-Trp catabolism. IDOs with high catalytic-efficiency for L-Trp catabolism may have evolved in certain lineages to fulfill particular biological roles. The low catalytic efficiency IDOs have been well conserved in a number of lineages throughout their evolution, although it is not clear that the enzymes contribute significantly to L-Trp catabolism in these species) [Yuasa 2015]
Temperature optimum in Strongylocentrotus purpuratus: 37 °C (assay at) [Yuasa 2015]
Cloning in Strongylocentrotus purpuratus: DNA and amino acid sequence determination and analysis, sequence and genetic structure comparisons, and phylogenetic analysis, recombinant expression of His6-tagged enzyme in Escherichia coli strain KRX. No complementation of the enzyme-deficient Saccharomyces cerevisiae [Yuasa 2015]
Names used in Strongylocentrotus purpuratus: IDO [Yuasa 2015]

Protein in Micromonospora sp. ML1: recombinantly expressed in Escherichia coli as a N-terminally His6-tagged protein [Sheoran 2008]
Substrates and products in Micromonospora sp. ML1: D-tryptophan + O2 => N-formyl-D-kynurenine [Sheoran 2008]; indole + O2 -> ? [Sheoran 2008]; L-tryptophan + O2 => N-formyl-L-kynurenine [Sheoran 2008]; TioF is completely inactive towards tryptamine, 5-hydroxy-L-Trp, and indole propionic acid [Sheoran 2008]; serotonin + O2 -> ? [Sheoran 2008]

References:
[Badawy 1979] Badawy, A.A. Central role of tryptophan pyrrolase in haem metabolism (1979), Biochem. Soc. Trans., 7, 575-583.
[Hitchcock 1988] Hitchcock, M.J.M.; Katz, E. Purification and characterization of tryptophan dioxygenase from Streptomyces parvulus (1988), Arch. Biochem. Biophys., 261, 148-160.
[Schartau 1976] Schartau, W.; Linzen, B. The tryptophan 2,3-dioxygenase of the blowfly, Protophormia terrae-novae: partial purification and characterization (1976), Hoppe-Seyler's Z. Physiol. Chem., 357, 41-49.
[Ishimura 1970] Ishimura, Y. L-Tryptophan 2,3-dioxygenase (tryptophan pyrrolase) (Pseudomonas fluorescens) (1970), Methods Enzymol., 17A, 429-434.
[Watanabe 1980] Watanabe, Y.; Fujiwara, M.; Yoshida, R.; Hayaishi, O. Stereospecificity of hepatic L-tryptophan 2,3-dioxygenase (1980), Biochem. J., 189, 393-405.
[Hu 2006] Hu, X.; Bao, Z.; Hu, J.; Shao, M.; Zhang, L.; Bi, K.; Zhan, A.; Huang, X. Cloning and characterization of tryptophan 2,3-dioxygenase gene of Zhikong scallop Chlamys farreri (Jones and Preston 1904) (2006), Aquac. Res., 37, 1187-1194.
[Bouknight 1975] Bouknight, R.R.; Sadoff, H.L. Tryptophan catabolism in Bacillus megaterium (1975), J. Bacteriol., 121, 70-76.
[Paglino 2008] Paglino, A.; Lombardo, F.; Arca, B.; Rizzi, M.; Rossi, F. Purification and biochemical characterization of a recombinant Anopheles gambiae tryptophan 2,3-dioxygenase expressed in Escherichia coli (2008), Insect Biochem. Mol. Biol., 38, 871-876.
[Sheoran 2008] Sheoran, A.; King, A.; Velasco, A.; Pero, J.M.; Garneau-Tsodikova, S. Characterization of TioF, a tryptophan 2,3-dioxygenase involved in 3-hydroxyquinaldic acid formation during thiocoraline biosynthesis (2008), Mol. Biosyst., 4, 622-628.
[Yuasa 2009] Yuasa, H.J.; Ball, H.J.; Ho, Y.F.; Austin, C.J.; Whittington, C.M.; Belov, K.; Maghzal, G.J.; Jermiin, L.S.; Hunt, N.H. Characterization and evolution of vertebrate indoleamine 2, 3-dioxygenases IDOs from monotremes and marsupials (2009), Comp. Biochem. Physiol. B, 153, 137-144.
[Spekker 2009] Spekker, K.; Czesla, M.; Ince, V.; Heseler, K.; Schmidt, S.K.; Schares, G.; Daeubener, W. Indoleamine 2,3-dioxygenase is involved in defense against Neospora caninum in human and bovine cells (2009), Infect. Immun., 77, 4496-4501.
[Yuasa 2015] Yuasa, H.J.; Ball, H.J. Efficient tryptophan-catabolizing activity is consistently conserved through evolution of TDO enzymes, but not IDO enzymes (2015), J. Exp. Zool. B, 324, 128-140 .
[Cui 2019] Cui, Z.W.; Zhang, X.Y.; Zhang, X.J.; Wu, N.; Lu, L.F.; Li, S.; Chen, D.D.; Zhang, Y.A. Molecular and functional characterization of the indoleamine 2,3-dioxygenase in grass carp (Ctenopharyngodon idella) (2019), Fish Shellfish Immunol., 89, 301-308 .